N-3 polyunsaturated fatty acid regulation of hepatic gene transcription
N-3 polyunsaturated fatty acid regulation of hepatic gene transcription. Donald B. Jump. Curr Opin Lipidol. ;19(3):242-247. PMC2764370, F2

The metabolic pathway for n-3 and n-6 polyunsaturated fatty acid (PUFA) synthesis (solid line/arrows), retroconversion of 22 : 6,n-3 to 20 : 5,n-3 (stippled line/arrows) and the release of fatty acids from fatty acyl coenzyme A (CoA) or complex lipids by the action of fatty acyl thioesterases (dotted line/arrow) or lipases (solid line, arrow), respectively. 18 : 2,n-6, 20 : 4,n-6 and 22 : 6,n-3 are the predominant PUFAs accumulating in tissues as neutral and phospho-lipids. ACS, acyl CoA synthetase; FATP, fatty acid transport protein; Δ5D, Δ5-desaturase; Δ6D, Δ6-desaturase; EL2, fatty acid elongase-2; EL5, fatty acid elongase-5; pβ-Ox, peroxisomal β-oxidation; NEFAs, nonesterified fatty acids; PPAR; peroxisome proliferator-activated receptor.

Possible Homo sapiens genes, matched automatically to the figure's text: SPTA1, PPARA, PPARD, SLC27A1, PPARG
